perilipin-3
KEGG ortholog K20287
Symbol: PLIN3

Functional classification
KEGG Orthology (KO) > Brite Hierarchies > Protein families: genetic information processing > Membrane trafficking
Membrane trafficking > Endosome - Golgi transport > Rab GTPases and associated proteins > Rab associated proteins

Genes in model organisms
Homo sapiens (human): PLIN3
Mus musculus (house mouse): Plin3
Rattus norvegicus (rat): Plin3
Danio rerio (zebrafish): plin3

References
Diaz E and Pfeffer SR. TIP47: a cargo selection device for mannose 6-phosphate receptor trafficking. Cell 93:433-43 (1998) PMID:9590177
